Causal activity model. Organism: Danio rerio.

1. activity of gmnc [mutant phenotype: PMID 30877126]
   is causally upstream of or within multi-ciliated epithelial cell differentiation [mutant phenotype: PMID 30877126]

Gene products: gmnc

Model: enabled by gmnc Drer